Reaction: Protein for biomass Lactis specific v1 + 2000 GDP + 34 a tRNACys + 306 ADP + 64 a tRNAGln + 86 a tRNAAla + 92 a tRNAGly + 59 tRNAAsn + 35 a tRNAPro + 27 a tRNATyr + 41 a tRNAArg + 31 tRNAasp + 38 a tRNAPhe + 17 a tRNATrp + 15 a tRNAHis + 61 a tRNAIle + 87 a tRNALeu + 72 a tRNALys + 25 elongator tRNAMet + 56 a tRNAThr + 72 a tRNAVal + 36 a tRNAglu + 51 a tRNAser + 2306 phosphate = 2000 GTP + 306 ATP + 34 L-Cysteinyl-tRNA(Cys) + 31 L-Aspartyl-tRNA(Asp) + 36 L-Glutamyl-tRNA(Glu) + 35 L-Prolyl-tRNA(Pro) + 87 L-Leucyl-tRNA(Leu) + 59 L-Asparaginyl-tRNA(Asn) + 92 Glycyl-tRNA(Gly) + 38 L-Phenylalanyl-tRNA(Phe) + 17 L-Tryptophanyl-tRNA(Trp) + 64 L-Glutaminyl-tRNA(Gln) + 86 L-Alanyl-tRNA(Ala) + 27 L-Tyrosyl-tRNA(Tyr) + 15 L-Histidyl-tRNA(His) + 61 L-Isoleucyl-tRNA(Ile) + 41 L-Arginyl-tRNA(Arg) + 56 L-Threonyl-tRNA(Thr) + 72 L-Lysine-tRNA (Lys) + 72 L-Valyl-tRNA(Val) + 25 L-Methionyl-tRNA (Met) + 51 L-Seryl-tRNA(Ser) + 2306 H2O
Not balanced or not checked.

The same reaction in each source database:
- BiGG: 0.306 ADP C10H12N5O10P2 + 2 GDP C10H12N5O11P2 + 2.306 H+ + 2.306 Phosphate + 0.086 TRNA(Ala) + 0.041 TRNA(Arg) + 0.059 TRNA Asn  C10H17O10PR2 + 0.031 TRNA(Asp) + 0.034 TRNA(Cys) + 0.064 TRNA(Gln) + 0.036 TRNA (Glu) + 0.092 TRNA(Gly) + 0.015 TRNA(His) + 0.061 TRNA(Ile) + 0.087 TRNA(Leu) + 0.072 TRNA(Lys) + 0.025 TRNA(Met) + 0.038 TRNA(Phe) + 0.035 TRNA(Pro) + 0.051 TRNA(Ser) + 0.056 TRNA(Thr) + 0.017 TRNA(Trp) + 0.027 TRNA(Tyr) + 0.072 TRNA(Val) + 0.001 Protein for biomass  Lactis specific  v1 = 0.086 L-Alanyl-tRNA(Ala) + 0.041 L-Arginyl-tRNA(Arg) + 0.059 L-Asparaginyl-tRNA(Asn) + 0.031 L-Aspartyl-tRNA(Asp) + 0.306 ATP C10H12N5O13P3 + 0.034 L-Cysteinyl-tRNA(Cys) + 0.064 L-Glutaminyl-tRNA(Gln) + 0.036 L-Glutamyl-tRNA(Glu) + 0.092 Glycyl-tRNA(Gly) + 2 GTP C10H12N5O14P3 + 2.306 H2O H2O + 0.015 L-Histidyl-tRNA(His) + 0.061 L-Isoleucyl-tRNA(Ile) + 0.087 L-Leucyl-tRNA(Leu) + 0.072 L-Lysine-tRNA (Lys) + 0.025 L-Methionyl-tRNA (Met) + 0.038 L-Phenylalanyl-tRNA(Phe) + 0.035 L-Prolyl-tRNA(Pro) + 0.051 L-Seryl-tRNA(Ser) + 0.056 L-Threonyl-tRNA(Thr) + 0.017 L-Tryptophanyl-tRNA(Trp) + 0.027 L-Tyrosyl-tRNA(Tyr) + 0.072 L-Valyl-tRNA(Val)

Names: Protein synthesis LLA for lactis v1

Source identifiers: BiGG PROTS_LLA
MetaNetX MNXR162366
